1,3-dimethylthiourea
Homo sapiens, Comparative Toxicogenomics Database, MeSH C038983

1,3-dimethylthiourea results in decreased expression of mRNA:
- EDN1 (PMID 11603923)
- TNF (PMID 9851740)

1,3-dimethylthiourea results in decreased expression of protein:
- EDN1 (PMID 11603923)

Interactions in context:
- 1,3-dimethylthiourea inhibits the reaction [ALB protein results in increased abundance of Hydrogen Peroxide] (PMID 11961005)
- 1,3-dimethylthiourea inhibits the reaction [ALB protein results in increased expression of CCL2 mRNA] (PMID 11961005)
- 1,3-dimethylthiourea inhibits the reaction [Asbestos, Crocidolite results in increased cleavage of C5 protein] (PMID 10777245)
- 1,3-dimethylthiourea inhibits the reaction [Asbestos, Serpentine results in increased cleavage of C5 protein] (PMID 10777245)
- 1,3-dimethylthiourea inhibits the reaction [Lipopolysaccharides results in increased expression of CCL2 protein] (PMID 17529908)
- 1,3-dimethylthiourea inhibits the reaction [TNF protein results in increased expression of CCL2 mRNA] (PMID 14576080)
- 1,3-dimethylthiourea inhibits the reaction [Particulate Matter results in increased secretion of CSF2 protein] (PMID 10645887)
- 1,3-dimethylthiourea inhibits the reaction [Vehicle Emissions results in increased secretion of CSF2 protein] (PMID 10645887)
- 1,3-dimethylthiourea inhibits the reaction [Asbestos, Crocidolite results in increased secretion of CXCL8 protein] (PMID 10022265, 8969274)
- 1,3-dimethylthiourea inhibits the reaction [Coal Ash results in increased expression of CXCL8 mRNA] (PMID 9344885)
- 1,3-dimethylthiourea inhibits the reaction [Tetradecanoylphorbol Acetate results in increased expression of CXCL8 mRNA] (PMID 16091123)
- 1,3-dimethylthiourea inhibits the reaction [Tetradecanoylphorbol Acetate results in increased expression of CXCL8 protein] (PMID 16091123)
- 1,3-dimethylthiourea inhibits the reaction [ELANE protein results in increased expression of MUC5AC mRNA] (PMID 10843967, 11919081, 17456367)
- 1,3-dimethylthiourea inhibits the reaction [ELANE protein results in increased expression of MUC5AC protein] (PMID 17456367)
- 1,3-dimethylthiourea inhibits the reaction [ELANE protein results in increased expression of TGFA protein] (PMID 17456367)
- 1,3-dimethylthiourea inhibits the reaction [TNF protein results in increased expression of ICAM1 mRNA] (PMID 14572618)
- 1,3-dimethylthiourea inhibits the reaction [TNF protein results in increased expression of ICAM1 protein] (PMID 14572618)
- 1,3-dimethylthiourea inhibits the reaction [Lipopolysaccharides results in increased expression of IL1B mRNA] (PMID 9851740)
- 1,3-dimethylthiourea inhibits the reaction [Asbestos, Crocidolite results in increased secretion of IL6 protein] (PMID 10022265, 9378980)
- 1,3-dimethylthiourea inhibits the reaction [Coal Ash results in increased expression of IL6 mRNA] (PMID 9344885)
- 1,3-dimethylthiourea inhibits the reaction [Tetradecanoylphorbol Acetate results in increased expression of MSR1 mRNA] (PMID 9614211)
- 1,3-dimethylthiourea inhibits the reaction [Hydrogen Peroxide results in increased expression of MUC5AC protein] (PMID 10640773)
- 1,3-dimethylthiourea inhibits the reaction [Hydrogen Peroxide results in increased activity of [RELA protein binds to NFKB1 protein]] (PMID 11961005)
- 1,3-dimethylthiourea inhibits the reaction [Dopamine results in decreased expression of PCMT1 mRNA] (PMID 24631677)
- 1,3-dimethylthiourea inhibits the reaction [Lipopolysaccharides results in increased expression of TNF mRNA] (PMID 9851740)
- 1,3-dimethylthiourea inhibits the reaction [Tetradecanoylphorbol Acetate results in increased expression of TNF mRNA] (PMID 16091123)
- 1,3-dimethylthiourea inhibits the reaction [Tetradecanoylphorbol Acetate results in increased expression of TNF protein] (PMID 16091123)
- 1,3-dimethylthiourea inhibits the reaction [Hydrogen Peroxide results in increased expression of TNFRSF1A protein] (PMID 9870925)
- 1,3-dimethylthiourea inhibits the reaction [Tetradecanoylphorbol Acetate results in increased expression of TNFRSF1A protein] (PMID 9870925)

Effects on cell and tissue processes:
- 1,3-dimethylthiourea inhibits the reaction [Asbestos, Amosite results in increased apoptotic process], in Lung, Cell Line, Tumor (PMID 11329530)
- 1,3-dimethylthiourea inhibits the reaction [Hydrogen Peroxide results in increased apoptotic process], in Lung, Cell Line, Tumor (PMID 11329530)
